A KEGG ortholog group

[Pathways]
* Aminoacyl-tRNA biosynthesis (map00970)

[Diseases]
* MELAS syndrome (H01347)
* Myoclonic Epilepsy and Ragged-Red Fiber Disease (H01356)

[Functional classification]
* KEGG Orthology (KO) > Brite Hierarchies > RNA family > Non-coding RNAs
* Non-coding RNAs > Transfer RNA

The ortholog described above: tRNA Ser
KEGG ortholog K14233
Symbol: tRNA-Ser

[Genes in model organisms]
* Homo sapiens (human): TRS-CGA1-1, TRS-CGA2-1, TRS-AGA4-1, TRS-AGA2-2, TRS-CGA4-1, TRS-GCT1-1, TRS-GCT5-1, TRS-AGA2-6, TRS-CGA3-1, TRS-GCT6-1, TRS-GCT4-1, TRS-GCT4-2, TRS-AGA2-4, TRS-AGA2-5, TRS-TGA1-1, TRS-GCT3-1, TRS-GCT4-3, TRS-AGA1-1, TRS-AGA2-1, TRS-TGA3-1, TRS-AGA2-3, TRS-TGA4-1, MT-TS1, MT-TS2, TRS-AGA3-1, TRS-TGA2-1
* Mus musculus (house mouse): mt-Ts1, mt-Ts2
* Drosophila melanogaster (fruit fly): trnS2, trnS1
* Caenorhabditis elegans (nematode): CELE_B0395.10, B0395.t1, C37A5.12, F22F1.8, F22H10.9, F28F8.11, F40H6.7, F42A10.11, F42A10.12, K02A4.9, K03F8.3, K07A1.19, K07A1.t1, K11H3.11, K11H3.9, R03E1.5, T02G6.12, Y51H7BR.9, CELE_Y73F8A.1164, CELE_Y73F8A.1171, Y7A5A.14, Y7A5A.15, Y7A5A.16, ZC455.14, ZC455.t1
* Saccharomyces cerevisiae (budding yeast): YNCA0006C, YNCB0006W, SUP61, YNCD0006W, YNCD0019C, YNCD0024C, YNCD0028W, YNCE0005W, SUP19, YNCF0009C, YNCG0025C, YNCH0004C, SUP17, YNCJ0023C, YNCL0002C, YNCL0039W, YNCM0009C, YNCO0008W, SUP16, tS(GCU)Q1, tS(UGA)Q2
* Arabidopsis thaliana (thale cress): AT1G15650, AT1G17570, AT1G55625, AT1G56730, AT1G56760, AT1G56790, AT1G56820, AT1G56850, AT1G56880, AT1G56910, AT1G56940, AT1G56970, AT1G57000, AT1G57030, AT1G57060, AT1G57090, AT1G57120, AT1G57150, AT1G57180, AT1G57210, AT1G57240, AT1G57270, AT1G57300, AT1G57330, AT1G57360, AT1G57390, AT1G57420, AT1G57450, AT1G57480, AT1G57510, AT1G59570, AT1G65830, AT1G72780, AT1G76330, AT1G77190, AT1G80430, AT2G07754, AT2G07757, AT2G07759, AT2G07766, AT2G07793, AT2G42020, AT2G44320, AT3G02715, AT3G07115, AT3G09585, AT3G09595, AT3G20885, AT3G46875, AT3G58035, AT3G60075, AT4G24565, AT4G25585, AT4G28915, AT4G32765, AT5G02725, AT5G02815, AT5G06685, AT5G10455, AT5G16375, AT5G51055, AT5G52355, AT5G58495, AT5G65445, trnS, trnS(GCT), trnS(TGA), trnS(GGA)
* Escherichia coli K-12 MG1655: serW, serT, serX, serU, serV
* Bacillus subtilis subsp. subtilis 168: trnD-Ser, trnS-Ser, trnB-Ser1, trnSL-Ser1, trnB-Ser2
* Rattus norvegicus (rat): Trns1, Trns2
* Danio rerio (zebrafish): mt-ts1, mt-ts2
* Schizosaccharomyces pombe (fission yeast): SPOM_SPBTRNASER.05, SPOM_SPBTRNASER.06, SPOM_SPCTRNASER.07, SPOM_SPCTRNASER.08, SPOM_SPCTRNASER.09, SPOM_SPCTRNASER.10, sup9, SPOM_SPCTRNASER.12, SPOM_SPCTRNASER.13, sup3, SPOM_SPATRNASER.02, SPOM_SPATRNASER.01, SPOM_SPATRNASER.04, ScpofMt14, ScpofMt35
* Oryza sativa japonica (Japanese rice): OrsajCt123, OrsajCt124, OrsajCt137, trnS
* Mycobacterium tuberculosis H37Rv: serV, serX, serT, serU
* Pseudomonas aeruginosa PAO1: PA0905.1, PA1013.1, PA2603.1, PA2852.1
* Synechocystis sp. PCC 6803: trnS-CGA, trnS-GCU, trnS-GGA, trnS-UGA
